Reaction: H2O + Lanthionine <-> Pyruvate + L-Cysteine + NH3 (SABIO-RK)

Arabidopsis thaliana: dimethylpropiothetin dethiomethylase (EC 4.4.1.3), At3g57050 (P53780). Source: Purification and properties of cystathionine beta-lyase from Arabidopsis thaliana overexpressed in Escherichia coli (PMID 8973544).
  H2O + Lanthionine => L-Cysteine + NH3 + Pyruvate; tissue leaf; cofactor Pyridoxal phosphate; rate law Michaelis-Menten; recombinant; pH 8.5, 30 °C; Vmax 5e-05 katal g^-1, Km(Lanthionine) 0.0187 M, concentration(Lanthionine) 0 to 0.03 M